Metabolic processes tightly intertwined with DNA methylation
Mitochondrial metabolism and DNA methylation: a review of the interaction between two genomes. Amanda F. C. Lopes. Clin Epigenetics. 2020;12:182. PMC7684747, F2

Metabolic processes tightly intertwined with DNA methylation. The yellow pathway refers to the folate cycle which mainly takes place in the mitochondria, and generates methionine. The red cycle is the methionine cycle which is important for the production of SAM in the cytoplasm. The blue network represents DNA methylation, and highlights the modification that happens on the genome, for example, in the nucleus. The transsulfuration pathway shown in green involves the irreversible transformation of homocysteine, leading to gluconeogenesis which takes place in the mitochondria, cytosol and the endoplasmic reticulum
